# Sitagliptin phosphate (USAN)
KEGG drug D06645
Also called: Sitagliptin phosphate hydrate (JP18); Sitagliptin phosphate monohydrate; Januvia (TN)

Properties
Formula: C16H15F6N5O. H3PO4. H2O
Exact mass: 523.1055
Mol weight: 523.32

Efficacy
Antidiabetic, Dipeptidyl peptidase-4 (DPP-4) inhibitor

Diseases
Type 2 diabetes mellitus

Targets
DPP4 (CD26)

Pathways of the targets
Protein digestion and absorption (hsa04974)

Class
Antidiabetic agent
DG02044  Hypoglycemic agent
DG01601  DPP-4 inhibitor

Classification
Anatomical Therapeutic Chemical (ATC) classification > A ALIMENTARY TRACT AND METABOLISM > A10 DRUGS USED IN DIABETES > A10B BLOOD GLUCOSE LOWERING DRUGS, EXCL. INSULINS > A10BH Dipeptidyl peptidase 4 (DPP-4) inhibitors > A10BH01 Sitagliptin
USP drug classification > Blood Glucose Regulators > Antidiabetic Agents > Dipeptidyl Peptidase-4 (DPP-4) Inhibitor > Sitagliptin
Therapeutic category of drugs in Japan > 3  Agents affecting metabolism > 39  Other agents affecting metabolism > 396  Antidiabetic agents > 3969  Others
Drug groups > Antidiabetic agent > DG02044  Hypoglycemic agent > DG01601  DPP-4 inhibitor > DG00118  Sitagliptin
Drug classes > Antidiabetic agent > DG01601  DPP-4 inhibitor
Drug classes > Antidiabetic agent > DG02044  Hypoglycemic agent
Target-based classification of drugs > Peptidases and inhibitors > Serine peptidases > Prolyl oligopeptidase family > DPP4 (CD26)
Drugs listed in the Japanese Pharmacopoeia > Chemicals
New drug approvals in the USA [br08319.html] > New molecular entities and new therapeutic biological products
New drug approvals in Europe [br08329.html] > European public assessment reports (EPAR) authorised medicine
New drug approvals in Japan [br08318.html] > Drugs with new active ingredients
New drug approvals in the USA, Europe and Japan [br08328.html] > Approval dates by FDA, EMA and PMDA

Comment
Mixture of Juvisync (TN)
Treatment of type 2 diabetes mellitus and related disorders
Therapeutic category: 3969
ATC code: A10BH01
Chemical structure group: DG00118
Product (DG00118): D08516<US> D06645<JP/US> D13055<US>
Product (mixture): D10261<US> D11064<JP> D11066<US>

Cross-references
CAS: 654671-77-9
PubChem: 47208296
LigandBox: D06645
